Organism: Escherichia coli K-12 MG1655
General function: cell adhesion
Specific function: Part of the yfcOPQRSUV fimbrial operon. Could contribute to adhesion to various surfaces in specific environmental niches. Increases adhesion to eukaryotic T24 bladder epithelial cells in the absence of fim genes.

Gene Ontology
Function: cell adhesion; pilus

Protein: Uncharacterized fimbrial-like protein YfcR (yfcR, b2335, UniProt P76501)